CD5L (Homo sapiens): relations recorded in Comparative Toxicogenomics Database
Pathway Commons computed the links between genes from records about chemicals. Many just mean that two genes share a chemical or a treatment in the cited papers.

CD5L is affected by CGP 52608 [PMID 28238834]; S-(1,2-dichlorovinyl)-L-cysteine [PMID 35811015]; aflatoxin B1 [PMID 27153756]; benzo[a]pyrene [PMID 22316170, 27901495]; cadmium atom [PMID 35301059]; folic acid [PMID 21867686].
CD5L is in a complex with RORA.